Candidate Homo sapiens genes, from OCR of the figure and alias matching: MAPK9, MAPK10, SCGB1D4, FOXO3, FOXO1, FOXO6, FOXO4, MAPK8, IL6

Caption: Hsp gene induction by ROS and denatured proteins. Reactive oxygen species (ROS, shown in red) and denatured proteins induce Hsp gene expression through at least two pathways, involving the transcription factors HSF (a) and Foxo (b). (a) Denatured proteins activate all Hsp genes through the transcription factor HSF. HSF is constitutively expressed, and under normal conditions HSF is present in the cytoplasm in a complex with several Hsps (including Hsp90, Hsp70 and Hsp40), that sequester the HSF protein in an inactive, monomeric form. The induction of Hsp genes by denatured proteins involves activation of HSF, and a negative feed-back loop that limits the response. Heat stress, ROS damage and other protein-denaturing stresses cause the unfolding of proteins and the exposure of hydrophobic residues in the denatured proteins. The exposed hydrophobic residues bind to Hsps, and these interactions inhibit aggregation, and facilitate re-folding or turnover, thereby reducing toxic effects on the cell. The binding of Hsps to denatured proteins titrates the Hsps away from HSF transcription factor, allowing HSF to assume an active trimeric form and translocate to the nucleus. In the nucleus, HSF binds to heat shock response elements (HSEs) in the promoters of the Hsp genes, and activates high-level Hsp gene expression. Once Hsp protein levels increase sufficiently they saturate the denatured proteins and titrate HSF back to the inactive Hsp-bound form, thereby limiting the response. The Hsps bind to a variety of clients, including inhibitory interactions with the tumor-suppressor (and senescence-regulatory protein) p53. In this way, stresses such as heat or oxidative stress that cause the denaturation of proteins can coordinately affect a variety of pathways by sequestering the Hsps away from their multiple regulatory-protein clients. (b) ROS also activates a subset of Hsp genes through the JNK signaling pathway and the transcription factor Foxo. JNK signaling activates Foxo in the cytoplasm, allowing Foxo to translocate to the nucleus where it binds to motifs in the promoters of a subset of Hsp genes and activates their expression, for example, the sHsp gene l(2)efl. The insulin/IGF1-like signaling (IIS) pathway negatively regulates Foxo activity by phosphorylating sites on Foxo that favor its retention in the cytoplasm. Therefore, decreased IIS can favor the expression of specific genes, such as l(2)efl, through increased activity of Foxo.Key: HSF, heat shock factor; IIS, insulin/IGF1-like signaling pathway; JNK, Jun N-terminal kinase. Solid arrowheads indicate activation or production. T-bar indicates inhibition. Single-side arrowheads indicate partitioning between two subcellular compartments or states.
Paper: Heat shock proteins and Drosophila aging. John Tower. Exp Gerontol. ;46(5):355-362. PMC3018744, F2
Pathway figure: Hsp gene induction by ROS and denatured proteins
